Glycerophospholipid metabolism in Leptospira biflexa serovar Patoc (strain Patoc 1 / Ames)

Class: Membrane lipid metabolism

Member: Glycerol-3-phosphate dehydrogenase [NAD(P)+], gene gpsA (LBF_0334), UniProt B0SAV3, EC 1.1.1.94
  dihydroxyacetone phosphate + NADH + H(+) => sn-glycerol 3-phosphate + NAD(+) [RHEA:11092]
  dihydroxyacetone phosphate + NADPH + H(+) => sn-glycerol 3-phosphate + NADP(+) [RHEA:11096]
  Location: Cytoplasm
  Evidence for the pathway: by sequence model
